PHGDH: pathway-derived functional interactions
Reactome functional interaction network. Organism: Homo sapiens.

PHGDH is acted on by [expression control] FOS, SRF.